CMP-3-deoxy-D-manno-octulosonate biosynthesis in Idiomarina loihiensis (strain ATCC BAA-735 / DSM 15497 / L2-TR)

Class: Nucleotide-sugar biosynthesis

Sub-pathway: CMP-3-deoxy-D-manno-octulosonate from 3-deoxy-D-manno-octulosonate and CTP
Step 1 of 1: 3-deoxy-manno-octulosonate cytidylyltransferase, gene kdsB (IL1510), UniProt Q5QU39, EC 2.7.7.38
  3-deoxy-alpha-D-manno-oct-2-ulosonate + CTP = CMP-3-deoxy-beta-D-manno-octulosonate + diphosphate [RHEA:23448]
  Location: Cytoplasm
  Function: Activates KDO (a required 8-carbon sugar) for incorporation into bacterial lipopolysaccharide in Gram-negative bacteria.
  Evidence for the pathway: by sequence model
